Unfolded Protein Response Pathway in PC3 (A) and ARCaP(M) (B) cells
Adipocyte-driven unfolded protein response is a shared transcriptomic signature of metastatic prostate carcinoma cells. Mackenzie K. Herroon, et al. Biochim Biophys Acta Mol Cell Res. ;1868(11):119101-119101. PMC8475945, F3

‘Unfolded protein response pathway’ was generated in IPA, and overlaid with FDR values and FC values calculated from comparing gene expression levels in PC3 and ARCaP(M) cells grown alone or in Transwell co-culture with adipocytes. Analyses were performed with Ingenuity Pathway Analysis software (IPA; QIAGEN Bioinformatics, Redwood City, CA) using RefSeq IDs as identifiers. IPA-generated pathways were analyzed with a Right-Tailed Fisher’s Exact Test. Genes with an outer pink border are significantly regulated in our dataset, filled-in shape indicates up-regulated genes (red) and down-regulated genes (green) with darker colors being higher expression ratios. Shapes represent the category of the pathway components (complex, enzyme kinase, etc.) and lines represent direct interaction (solid line) and indirect interaction (dashed line) between molecules.

Possible Homo sapiens genes, matched automatically to the figure's text: SCAP, ATF4, CANX, BCL2, TRAF2, XBP1, ATF6, ERO1B, AMFR, VCP, HSPH1, CALR, EBP, OS9, SP4
Possible Mus musculus genes, matched automatically to the figure's text: Scap, Atf4, Canx, Bcl2, Traf2, Xbp1, Atf6, Pd, Amfr, Vcp, Hsph1, Calr, Ebp, Os9, Sp4
